Curated chemical-gene interactions, Comparative Toxicogenomics Database
Organism: organism not stated

Interactions in context:
- TYR protein results in increased oxidation of the compound (PMID 19944085)

Compound: 4-hydroxyacetophenone (MeSH C031335)
